Rotenoid Biosynthesis

ModelSEED biochemistry holds 22 reactions in this class.

Broader classes: Isoflavonoid Biosynthesis; Flavonoid Biosynthesis; Phenylpropanoid Derivative Biosynthesis; Secondary Metabolite Biosynthesis

Pathways whose reactions all fall in this class (3):
- rot-2'-enonate biosynthesis (8 reactions)
- rotenoid biosynthesis I (10 reactions)
- rotenoid biosynthesis II (6 reactions)